Pathway: dimethylallyl diphosphate biosynthesis
Organism: Bifidobacterium longum (strain NCC 2705)

Class: Isoprenoid biosynthesis

Sub-pathway: dimethylallyl diphosphate from (2E)-4-hydroxy-3-methylbutenyl diphosphate
Step 1 of 1: 4-hydroxy-3-methylbut-2-enyl diphosphate reductase, gene ispH (BL1361), UniProt Q8G4L8, EC 1.17.7.4
  isopentenyl diphosphate + 2 oxidized [2Fe-2S]-[ferredoxin] + H2O = (2E)-4-hydroxy-3-methylbut-2-enyl diphosphate + 2 reduced [2Fe-2S]-[ferredoxin] + 2 H(+) [RHEA:24488]
  dimethylallyl diphosphate + 2 oxidized [2Fe-2S]-[ferredoxin] + H2O = (2E)-4-hydroxy-3-methylbut-2-enyl diphosphate + 2 reduced [2Fe-2S]-[ferredoxin] + 2 H(+) [RHEA:24825]
  Cofactors: [4Fe-4S] cluster
  Function: Catalyzes the conversion of 1-hydroxy-2-methyl-2-(E)-butenyl 4-diphosphate (HMBPP) into a mixture of isopentenyl diphosphate (IPP) and dimethylallyl diphosphate (DMAPP). Acts in the terminal step of the DOXP/MEP pathway for isoprenoid precursor biosynthesis.
  Evidence for the pathway: by sequence model
